Organism: Escherichia coli K-12
Cofactors: Magnesium
EC: 2.7.7.60
Copies in the complex: 2

Function:
Catalyzes the formation of 4-diphosphocytidyl-2-C-methyl-D-erythritol from CTP and 2-C-methyl-D-erythritol 4-phosphate (MEP)

Reactions catalysed:
2-C-methyl-D-erythritol 4-phosphate + Cytidine triphosphate + Hydrogen Ion => Pyrophosphate + 4-(cytidine 5'-diphospho)-2-C-methyl-D-erythritol
D-Ribulose 5-phosphate => 1-Deoxy-L-glycero-tetrulose 4-phosphate + Formic acid + Hydrogen Ion

Enzyme or complex: 4-diphosphocytidyl-2C-methyl-D-erythritol synthase (2-C-methyl-D-erythritol 4-phosphate cytidylyltransferase, ispD, UniProt Q46893)